Organism: Homo sapiens

Complexes listed under this subunit:
- HT_DM_Cluster509: TCEA3, [this subunit], TCEA2, WDR90, CFAP20 [Compleat; PMID 22036573]
- HT_DM_Cluster65: DNASE2, TCEA3, NME1, NME2, [this subunit], NME3, TCEA2, UBR7, DNASE2B, ISYNA1 [Compleat; PMID 22036573]
- AF4.com: CCNT1, CCNT2, MED24, MED26, [this subunit], MLLT3, CDK9, AFF1, ELL, MLLT1, USP7, EAF1, HEXIM2, MED15, ELL3, MED4, MED17, AFF4, MED23 [Compleat; PMID 21896721]

Subunit: TCEA1